Reaction: octadecanoyl-CoA + sn-glycerol 3-phosphate = Alpha hs 18 0 + CoA
Not balanced or not checked.
Compounds:
- octadecanoyl-CoA (MNXM1104352; chebi:57394), C39H66N7O17P3S, charge -4, SMILES CCCCCCCCCCCCCCCCCC(=O)SCCNC(=O)CCNC(=O)[C@H](O)C(C)(C)COP(=O)([O-])OP(=O)([O-])OC[C@H]1O[C@@H](N2C=NC3=C2N=CN=C3N)[C@H](O)[C@@H]1OP(=O)([O-])[O-]
- sn-glycerol 3-phosphate (MNXM66; chebi:57597), C3H7O6P, charge -2, SMILES O=P([O-])([O-])OC[C@H](O)CO
- Alpha hs 18 0 (MNXM146523; biggM:alpha_hs_18_0)
- CoA (MNXM727276; chebi:57287), C21H32N7O16P3S, charge -4, SMILES CC(C)(COP(=O)([O-])OP(=O)([O-])OC[C@H]1O[C@@H](N2C=NC3=C2N=CN=C3N)[C@H](O)[C@@H]1OP(=O)([O-])[O-])[C@@H](O)C(=O)NCCC(=O)NCCS

The same reaction in each source database:
- BiGG: Coenzyme A + Alpha hs 18 0[c] = Glycerol 3-phosphate + Stearoyl-CoA (n-C18:0CoA)

Names: GPAM hs 18 0

Source identifiers: BiGG GPAM_hs_18_0
MetaNetX MNXR100403
